Transcription factor: E2F4 (E2F transcription factor 4) (part 2 of 6)
Species: Homo sapiens
Database: OmniPath curated transcription factor targets

Targets, with the resources that list them, continued:
- MTX1: HTRIdb; PMID 17531812
- KIAA0232: DoRothEA, HTRIdb, PAZAR; PMID 17531812
- TBC1D7: DoRothEA, HTRIdb, PAZAR; PMID 17531812
- DANCR: DoRothEA, ENCODE-proximal, PAZAR
- MKI67: CollecTRI, DoRothEA, DoRothEA-A, HTRIdb, PAZAR, ReMap, RegNetwork, TRED; PMID 17531812
- TMEM68: HTRIdb; PMID 17531812
- SCLT1: HTRIdb; PMID 17531812
- RAB23 (RAB23, member RAS oncogene family): DoRothEA, HTRIdb, JASPAR, PAZAR; PMID 17531812
- INTS7: DoRothEA, ENCODE-proximal, ReMap
- ZNF350: CollecTRI, ExTRI, HTRIdb, NTNU.Curated; PMID 20713352, 17531812
- FAM81B: HTRIdb; PMID 17531812
- MAMSTR: DoRothEA, HTRIdb, ReMap; PMID 17531812
- TSPAN33: HTRIdb; PMID 17531812
- PRPSAP2: HTRIdb; PMID 17531812
- TCF19: DoRothEA, ENCODE-proximal, HOCOMOCO, HTRIdb, JASPAR, PAZAR; PMID 17531812
- TRNP1: HTRIdb; PMID 17531812
- MS4A7: HTRIdb; PMID 17531812
- WDR18: DoRothEA, HTRIdb, PAZAR, ReMap; PMID 17531812
- TKTL2: HTRIdb; PMID 17531812
- PCNA: CollecTRI, DoRothEA, DoRothEA-A, HTRI, HTRIdb, PAZAR, ReMap, RegNetwork, TRED; PMID 17671431
- MMS22L: DoRothEA, HTRIdb, PAZAR, ReMap; PMID 17531812
- LGALS3: DoRothEA, HTRIdb, PAZAR; PMID 17531812
- GLUD1 (glutamate dehydrogenase 1): DoRothEA, HTRIdb, RegNetwork, TRED; PMID 17531812
- ILF2: HTRIdb; PMID 17531812
- ABCD3: DoRothEA, HTRIdb, PAZAR; PMID 17531812
- LIG4: DoRothEA, HTRIdb, PAZAR; PMID 17531812
- TPM4: HTRIdb; PMID 17531812
- ASB14: HTRIdb; PMID 17531812
- TRIM49: HTRIdb; PMID 17531812
- LRRTM1: HTRIdb; PMID 17531812
- HAUS8: DoRothEA, ENCODE-proximal, HOCOMOCO, HTRIdb, PAZAR; PMID 17531812
- SLCO6A1: HTRIdb; PMID 17531812
- KLHL7: DoRothEA, HTRIdb, PAZAR; PMID 17531812
- TOMT: DoRothEA, HTRIdb, PAZAR; PMID 17531812
- CHCHD6: DoRothEA, HTRIdb, PAZAR; PMID 17531812
- TRMT13: CollecTRI, DoRothEA, HTRI, HTRIdb; PMID 11799066, 17531812
- CTNND2: HTRIdb; PMID 17531812
- UIMC1: DoRothEA, HTRIdb, PAZAR, ReMap; PMID 17531812
- ZNF473: DoRothEA, HTRIdb, PAZAR; PMID 17531812
- PALB2: HTRIdb; PMID 17531812
- BNC2: HTRIdb; PMID 17531812
- ATP5MK: HTRIdb; PMID 17531812
- NT5DC2: HTRIdb; PMID 17531812
- RFX3: DoRothEA, HTRIdb, PAZAR; PMID 17531812
- ENY2: DoRothEA, HTRIdb, PAZAR; PMID 17531812
- WEE1: CollecTRI, DoRothEA, DoRothEA-A, ENCODE-proximal, HTRIdb, PAZAR, ReMap, RegNetwork, TRED; PMID 17531812
- DCTN5: DoRothEA, HTRIdb, PAZAR; PMID 17531812
- PDCD10 (programmed cell death 10): DoRothEA, HTRIdb, PAZAR; PMID 17531812
- GJB6: HTRIdb; PMID 17531812
- CCDC69: HTRIdb; PMID 17531812
- KLF9: DoRothEA, HTRIdb, PAZAR; PMID 17531812
- TSNARE1: HTRIdb; PMID 17531812
- DYNC1I2: HTRIdb; PMID 17531812
- OFCC1: HTRIdb; PMID 17531812
- ACP7: HTRIdb; PMID 17531812
- TBC1D15: DoRothEA, HTRIdb, PAZAR; PMID 17531812
- MFSD6: HTRIdb; PMID 17531812
- F2RL2: HTRIdb; PMID 17531812
- OR51F2: HTRIdb; PMID 17531812
- ANKRD18A: HTRIdb; PMID 17531812
- GPATCH2: HTRIdb; PMID 17531812
- ROBO1: HTRIdb; PMID 17531812
- MAPKAPK5-AS1: DoRothEA, HTRIdb, PAZAR; PMID 17531812
- CDIN1: DoRothEA, HTRIdb, PAZAR; PMID 17531812
- GALE: ARACNe-GTEx, DoRothEA, PAZAR; PMID 21247883
- KLHL2: DoRothEA, HTRIdb, PAZAR; PMID 17531812
- CYP3A4: HTRIdb; PMID 17531812
- WRAP53: ARACNe-GTEx, DoRothEA, HTRIdb, PAZAR, ReMap; PMID 17531812
- DEPDC4: DoRothEA, HTRIdb, PAZAR; PMID 17531812
- GOLM2: HTRIdb; PMID 17531812
- STEAP1 (STEAP family member 1): HTRIdb; PMID 17531812
- DCAF16: DoRothEA, ENCODE-proximal, HTRIdb, PAZAR; PMID 17531812
- ICE2: DoRothEA, HTRIdb, PAZAR; PMID 17531812
- SEM1: HTRIdb; PMID 17531812
- SMG1: HTRIdb; PMID 17531812
- SNX15: HTRIdb; PMID 17531812
- OR9Q1: HTRIdb; PMID 17531812
- DNAJB5: HTRIdb; PMID 17531812
- CDK1: CollecTRI, DoRothEA, DoRothEA-A, ENCODE-proximal, ExTRI, HTRI, HTRIdb, NTNU.Curated, PAZAR, ReMap, RegNetwork, TFactS, TRED; PMID 11032828, 11799067, 15510213, 17121828, 17531812, 17671431
- NEMP1: DoRothEA, HTRIdb, PAZAR, ReMap; PMID 17531812
- ARMCX5: HTRIdb; PMID 17531812
- DCANP1: HTRIdb; PMID 17531812
- NUBP1: ARACNe-GTEx, DoRothEA, HTRIdb, PAZAR; PMID 17531812
- HCN3: ENCODE-proximal, HTRIdb; PMID 17531812
- CTNNB1: DoRothEA, HTRIdb, PAZAR; PMID 17531812
- H2BC17: DoRothEA, ENCODE-proximal, PAZAR, ReMap
- SLC10A7: DoRothEA, HTRIdb, PAZAR; PMID 17531812
- C3orf36: HTRIdb; PMID 17531812
- OR4C6: HTRIdb; PMID 17531812
- WDR74: HTRIdb; PMID 17531812
- STARD13: HTRIdb; PMID 17531812
- DNAJC11: ARACNe-GTEx, DoRothEA, PAZAR; PMID 21247883
- UFM1: HTRIdb; PMID 17531812
- RPS2: HTRIdb; PMID 17531812
- GJA8: HTRIdb; PMID 17531812
- POLR1H: DoRothEA, HTRIdb, PAZAR; PMID 17531812
- RBMS1: HTRIdb; PMID 17531812
- USP6: HTRIdb; PMID 17531812
- KCTD18: DoRothEA, HTRIdb, PAZAR; PMID 17531812
- TJP1: HTRIdb; PMID 17531812
- FBXW10B: HTRIdb; PMID 17531812
- FHL3: HTRIdb; PMID 17531812
- CLDN10: HTRIdb; PMID 17531812
- SKP2: DoRothEA, ENCODE-proximal, PAZAR
- MATN3: DoRothEA, HTRIdb, PAZAR; PMID 17531812
- ZRANB1: HTRIdb; PMID 17531812
- LRRC47: DoRothEA, PAZAR; PMID 21247883
- KCNJ16: HTRIdb; PMID 17531812
- PCDH19: HTRIdb; PMID 17531812
- ABRAXAS1: DoRothEA, HTRIdb, PAZAR; PMID 17531812
- TAAR1: HTRIdb; PMID 17531812
- GPR55: HTRIdb; PMID 17531812
- CDKL1 (cyclin dependent kinase like 1): HTRIdb; PMID 17531812
- ABCE1 (ATP binding cassette subfamily E member 1): ARACNe-GTEx, DoRothEA, HTRIdb, PAZAR; PMID 17531812
- ADH5: HTRIdb; PMID 17531812
- ATP2A1 (ATPase sarcoplasmic/endoplasmic reticulum Ca2+ transporting 1): DoRothEA, HTRIdb, PAZAR; PMID 17531812
- BLTP3B: HTRIdb; PMID 17531812
- THAP5 (THAP domain containing 5): HTRIdb; PMID 17531812
- KMT2D: ARACNe-GTEx, DoRothEA, HTRIdb, PAZAR; PMID 17531812
- GDAP1L1: HTRIdb; PMID 17531812
- TAL1 (TAL bHLH transcription factor 1, erythroid differentiation factor): HTRIdb; PMID 17531812
- GBA2: ARACNe-GTEx, DoRothEA, HTRIdb, PAZAR; PMID 17531812
- VCAN: HTRIdb; PMID 17531812
- GPR75: HTRIdb; PMID 17531812
- LCORL: DoRothEA, HTRIdb, PAZAR; PMID 17531812
- DAAM2: HTRIdb; PMID 17531812
- UBAP2: DoRothEA, HTRIdb, PAZAR; PMID 17531812
- TMEM35A (transmembrane protein 35A): HTRIdb; PMID 17531812
- BBS7 (Bardet-Biedl syndrome 7): HTRIdb; PMID 17531812
- RANBP3: DoRothEA, HTRIdb, PAZAR; PMID 17531812
- CKAP2L: DoRothEA, HTRIdb, PAZAR; PMID 17531812
- TAS2R38: HTRIdb; PMID 17531812
- DRD5 (dopamine receptor D5): HTRIdb; PMID 17531812
- C1orf122: ARACNe-GTEx, DoRothEA, HTRIdb, PAZAR; PMID 17531812, 21247883
- YEATS4 (YEATS domain containing 4): DoRothEA, HTRIdb, PAZAR; PMID 17531812
- CRKL: ENCODE-proximal
- DLX4: DoRothEA, HTRIdb, PAZAR; PMID 17531812
- ATG2A: DoRothEA, HTRIdb, PAZAR; PMID 17531812
- DMTF1: DoRothEA, HTRIdb, PAZAR; PMID 17531812
- UPP2: HTRIdb; PMID 17531812
- TRIM51: HTRIdb; PMID 17531812
- GRM8: DoRothEA, HOCOMOCO, HTRIdb, PAZAR; PMID 17531812
- ZGRF1: HTRIdb; PMID 17531812
- AKAP1: DoRothEA, HTRIdb, PAZAR; PMID 17531812
- EIF3F: DoRothEA, HTRIdb, PAZAR; PMID 17531812
- SKA1: DoRothEA, ENCODE-proximal, HTRIdb, JASPAR, PAZAR; PMID 17531812
- PRB2: HTRIdb; PMID 17531812
- PCNT: CollecTRI, DoRothEA, DoRothEA-A, ENCODE-proximal, HTRIdb, PAZAR, ReMap, RegNetwork, TRED; PMID 17531812
- GPR39: HTRIdb; PMID 17531812
- EXO5: ARACNe-GTEx, DoRothEA, HTRIdb, PAZAR; PMID 17531812
- IFT56: HTRIdb; PMID 17531812
- NUP155: DoRothEA, HTRIdb, PAZAR, ReMap; PMID 17531812
- PRPF39: DoRothEA, HTRIdb, PAZAR; PMID 17531812
- TTC5: HTRIdb; PMID 17531812
- OR6K2: HTRIdb; PMID 17531812
- GNAO1: HTRIdb; PMID 17531812
- DHDDS: DoRothEA, PAZAR; PMID 21247883
- FANCI: DoRothEA, ENCODE-proximal, HTRIdb, PAZAR; PMID 17531812
- STT3A: DoRothEA, HTRIdb, PAZAR; PMID 17531812
- TICRR: DoRothEA, ENCODE-proximal, HTRIdb, PAZAR, ReMap; PMID 17531812
- SH3RF2: HTRIdb; PMID 17531812
- GOT1: HTRIdb; PMID 17531812
- ZNF74 (zinc finger protein 74): DoRothEA, HTRIdb, JASPAR, PAZAR; PMID 17531812
- TMEM54: DoRothEA, PAZAR; PMID 21247883
- NFIL3: DoRothEA, HTRIdb, PAZAR; PMID 17531812
- PREX2: HTRIdb; PMID 17531812
- RPS12 (ribosomal protein S12): DoRothEA, HTRIdb, PAZAR; PMID 17531812
- IZUMO4: DoRothEA, HTRIdb, PAZAR; PMID 17531812
- AKAP13: DoRothEA, HTRIdb, PAZAR; PMID 17531812
- KRTAP12-3: HTRIdb; PMID 17531812
- MALT1: DoRothEA, HTRIdb, PAZAR; PMID 17531812
- COX15: HTRIdb; PMID 17531812
- COLEC12: HTRIdb; PMID 17531812
- NADK: ARACNe-GTEx, DoRothEA, PAZAR; PMID 21247883
- C16orf46: HTRIdb; PMID 17531812
- CPNE4: HTRIdb; PMID 17531812
- FZD7: DoRothEA, HTRIdb, PAZAR; PMID 17531812
- H2BC14: DoRothEA, ENCODE-proximal, PAZAR
- H2AC14: ENCODE-proximal
- MORN1: DoRothEA, PAZAR; PMID 21247883
- SMARCAL1: HTRIdb; PMID 17531812
- GPD2: DoRothEA, HTRIdb, PAZAR; PMID 17531812
- PTPN11: DoRothEA, HTRIdb, PAZAR; PMID 17531812
- OR2A7 (olfactory receptor family 2 subfamily A member 7): HTRIdb; PMID 17531812
- MNMIP1: DoRothEA, PAZAR; PMID 21247883
- TCAF1: HTRIdb; PMID 17531812
- KAAG1: HTRIdb; PMID 17531812
- GAGE7: HTRIdb; PMID 17531812
- MUC17: HTRIdb; PMID 17531812
- FABP3: ENCODE-distal
- TSPY2: DoRothEA, HTRIdb, RegNetwork, TRED; PMID 17531812
- CSNK2B: ENCODE-proximal
- EDC3: ARACNe-GTEx, DoRothEA, ENCODE-proximal, HTRIdb, PAZAR; PMID 17531812
- GPR25: HTRIdb; PMID 17531812
- HNRNPUL2: DoRothEA, ENCODE-proximal, PAZAR
- HHLA1: HTRIdb; PMID 17531812
- MAP4: DoRothEA, HTRIdb, PAZAR; PMID 17531812
- HMX2: DoRothEA, HTRIdb, PAZAR; PMID 17531812
- NDC80 (NDC80 kinetochore complex component): CollecTRI, DoRothEA, DoRothEA-A, ENCODE-proximal, HTRIdb, PAZAR, RegNetwork, TRED; PMID 17531812
- CUX1: CollecTRI, DoRothEA, DoRothEA-A, HTRIdb, PAZAR, TRRUST; PMID 17531812, 18347061
- SPDL1: DoRothEA, HTRIdb, PAZAR; PMID 17531812
- PARP2 (poly(ADP-ribose) polymerase 2): HTRIdb; PMID 17531812
- PANK1: DoRothEA, HTRIdb, PAZAR; PMID 17531812
- CCDC157 (coiled-coil domain containing 157): HTRIdb; PMID 17531812
- MRPL20: ARACNe-GTEx, DoRothEA, PAZAR; PMID 21247883
- STIP1: HTRIdb; PMID 17531812
- RAB39A: HTRIdb; PMID 17531812
- SRP9 (signal recognition particle 9): HTRIdb; PMID 17531812
- RNF220: HTRIdb; PMID 17531812
- GEN1: DoRothEA, ENCODE-proximal, HTRIdb, PAZAR, ReMap; PMID 17531812
- CNOT2: DoRothEA, HTRIdb, PAZAR; PMID 17531812
- CNTN5: HTRIdb; PMID 17531812
- INF2: DoRothEA, HTRIdb, PAZAR; PMID 17531812
- SRGAP3: HTRIdb; PMID 17531812
- RAB29: HTRIdb; PMID 17531812
- LRP1: HTRIdb; PMID 17531812
- CEP126: HTRIdb; PMID 17531812
- SF3B2: ARACNe-GTEx, DoRothEA, HTRIdb, PAZAR; PMID 17531812
- PRDX2: DoRothEA, HTRIdb, PAZAR; PMID 17531812
- KTI12: HTRIdb; PMID 17531812
- STMN1: CollecTRI, DoRothEA, DoRothEA-A, ExTRI, HTRIdb, NTNU.Curated, PAZAR, RegNetwork, TRED; PMID 12446714, 17531812, 21247883
- ANKHD1: DoRothEA, HTRIdb, PAZAR; PMID 17531812
- NDNF: HTRIdb; PMID 17531812
- RPL41: HTRIdb; PMID 17531812
- RAPGEF4: DoRothEA, HTRIdb, PAZAR; PMID 17531812
- UGT2B7: HTRIdb; PMID 17531812
- CYP46A1: DoRothEA, HTRIdb, PAZAR; PMID 17531812
- ZNF28: HTRIdb; PMID 17531812
- KAT6A: HTRIdb; PMID 17531812
- VIRMA: HTRIdb; PMID 17531812
- MRPS33: DoRothEA, HTRIdb, PAZAR; PMID 17531812
- ATP6V1E2 (ATPase H+ transporting V1 subunit E2): HTRIdb; PMID 17531812
- ITGB3BP: DoRothEA, ENCODE-proximal, PAZAR, RegNetwork, TRED
- SCG3: HTRIdb; PMID 17531812
- SLC7A8: HTRIdb; PMID 17531812
- LRRC14: DoRothEA, ENCODE-proximal, PAZAR, ReMap
- MAGEF1: DoRothEA, HTRIdb, PAZAR; PMID 17531812
- HASPIN: DoRothEA, ENCODE-proximal, HTRIdb, PAZAR; PMID 17531812
- PPRC1: ARACNe-GTEx, DoRothEA, HTRIdb, PAZAR; PMID 17531812
- CDCA2: DoRothEA, HTRIdb, PAZAR, ReMap; PMID 17531812
- C4orf46: DoRothEA, HTRIdb, PAZAR; PMID 17531812
- AP4M1: DoRothEA, ENCODE-proximal, HTRIdb, ReMap; PMID 17531812
- MARCKSL1: DoRothEA, HTRIdb, PAZAR; PMID 17531812, 21247883
- FOXM1: CollecTRI, DoRothEA, DoRothEA-A, ENCODE-proximal, HTRIdb, KEGG, PAZAR, ReMap; PMID 17531812
- HERC2: HTRIdb; PMID 17531812
- HMOX1: DoRothEA, HTRIdb, PAZAR; PMID 17531812
- DAW1: HTRIdb; PMID 17531812
- TAF1: HTRIdb; PMID 17531812
- HJURP: DoRothEA, HTRIdb, PAZAR; PMID 17531812
- GTF2H2: HTRIdb; PMID 17531812
- SYT12: HTRIdb; PMID 17531812
- INPPL1: HTRIdb; PMID 17531812
- KCTD9: DoRothEA, HTRIdb, ReMap; PMID 17531812
- PLOD1 (procollagen-lysine,2-oxoglutarate 5-dioxygenase 1): DoRothEA, PAZAR; PMID 21247883
- LIAT1: DoRothEA, HTRIdb, PAZAR; PMID 17531812
- KIF7: HTRIdb; PMID 17531812
- RPA1: DoRothEA, HTRIdb, PAZAR; PMID 17531812
- DTD2: HTRIdb; PMID 17531812
- IER3: HTRIdb; PMID 17531812
- COBLL1: HTRIdb; PMID 17531812
- FBXL20: DoRothEA, HTRIdb, PAZAR, ReMap; PMID 17531812
- PEX2: DoRothEA, HTRIdb, PAZAR; PMID 17531812
- DUSP6: HTRIdb; PMID 17531812
- CLN8: HTRIdb; PMID 17531812
- LINC00472: HTRIdb; PMID 17531812
- RPS8: CollecTRI, DoRothEA, DoRothEA-A, HTRIdb, PAZAR, RegNetwork, TRED; PMID 17531812
- ECT2: HTRIdb; PMID 17531812
- ZNF605: DoRothEA, HTRIdb, PAZAR; PMID 17531812
- METTL14: HTRIdb; PMID 17531812
- TSPEAR: HTRIdb; PMID 17531812
- NR1H4: DoRothEA, HTRIdb, PAZAR; PMID 17531812
- FOSL2: DoRothEA, HTRIdb, PAZAR; PMID 17531812
- OR6C4: HTRIdb; PMID 17531812
- TNFRSF8: DoRothEA, PAZAR; PMID 21247883
- IER5: DoRothEA, HTRIdb, PAZAR, ReMap; PMID 17531812
- EME1: DoRothEA, HTRIdb, PAZAR; PMID 17531812
- PTBP1: ARACNe-GTEx, DoRothEA, ENCODE-proximal, PAZAR, ReMap
- DNAJC14: HTRIdb; PMID 17531812
- ASF1B: CollecTRI, DoRothEA, ENCODE-proximal, PAZAR, ReMap, TFactS; PMID 17328667
- LSM3: DoRothEA, HTRIdb, PAZAR; PMID 17531812
- CNGB3: HTRIdb; PMID 17531812
- ZNF101 (zinc finger protein 101): DoRothEA, HTRIdb, PAZAR; PMID 17531812
- CKAP4: DoRothEA, HTRIdb, PAZAR; PMID 17531812
- PSMA3: DoRothEA, HTRIdb, PAZAR; PMID 17531812
- RIPOR2: DoRothEA, HTRIdb, PAZAR; PMID 17531812
- ZPR1: HTRIdb; PMID 17531812
- ZNF536: HTRIdb; PMID 17531812
- GALNT7: DoRothEA, HTRIdb, PAZAR; PMID 17531812
- KAT7: DoRothEA, HTRIdb, PAZAR; PMID 17531812
- RCC1: ARACNe-GTEx, DoRothEA, ENCODE-proximal, PAZAR; PMID 21247883
- SAA2: HTRIdb; PMID 17531812
- EPCIP: HTRIdb; PMID 17531812
- CZIB: DoRothEA, HTRIdb, PAZAR; PMID 17531812
- TTC1: HTRIdb; PMID 17531812
- PNPLA8: DoRothEA, ENCODE-proximal, PAZAR, ReMap
- PMS2P5: HTRIdb; PMID 17531812
- ARMC2: HTRIdb; PMID 17531812
- SLC26A1: HTRIdb; PMID 17531812
- KNL1: DoRothEA, ENCODE-proximal, HTRIdb, PAZAR; PMID 17531812
- TMEM222 (transmembrane protein 222): ARACNe-GTEx, DoRothEA, PAZAR; PMID 21247883
- CCDC27: DoRothEA, PAZAR; PMID 21247883
- BUB1B: DoRothEA, ENCODE-proximal, PAZAR
- GNG2: HTRIdb; PMID 17531812
- MTLN (mitoregulin): HTRIdb; PMID 17531812
- OR13C2: HTRIdb; PMID 17531812
- COLGALT2: HTRIdb; PMID 17531812
- CLN5: DoRothEA, HTRIdb, PAZAR; PMID 17531812
- PPP3R1: DoRothEA, HTRIdb, PAZAR; PMID 17531812
- CCDC43: DoRothEA, HTRIdb, PAZAR; PMID 17531812
- CFAP263: HTRIdb; PMID 17531812
- MTPAP: DoRothEA, HTRIdb, PAZAR; PMID 17531812
- WDR54: DoRothEA, HTRIdb, PAZAR; PMID 17531812
- DOCK9: DoRothEA, HTRIdb, PAZAR; PMID 17531812
- ACTN2: HTRIdb; PMID 17531812
- NAB2: HTRIdb; PMID 17531812
- SRSF4: DoRothEA, PAZAR; PMID 21247883
- RTN4: DoRothEA, HTRIdb, PAZAR; PMID 17531812
- EVA1B: DoRothEA, PAZAR; PMID 21247883
- XRCC4: HTRIdb; PMID 17531812
- DHX8: DoRothEA, HTRIdb, PAZAR; PMID 17531812
- EPCIP-AS1: HTRIdb; PMID 17531812
- DNAH12: HTRIdb; PMID 17531812
- FABP2: HTRIdb; PMID 17531812
- C9: HTRIdb; PMID 17531812
- PSMB9 (proteasome 20S subunit beta 9): DoRothEA, HTRIdb, PAZAR; PMID 17531812
- SP4: DoRothEA, HOCOMOCO, HTRIdb, PAZAR; PMID 17531812
- TMEM167A: DoRothEA, HTRIdb, PAZAR; PMID 17531812
- ZNF217: HTRIdb; PMID 17531812
- ECE1: DoRothEA, PAZAR; PMID 21247883
- TOP1: CollecTRI, DoRothEA, DoRothEA-A, HTRIdb, PAZAR, RegNetwork, TRED; PMID 17531812
- CDK11A: DoRothEA, HTRIdb, PAZAR; PMID 17531812, 21247883
- NIF3L1: DoRothEA, HTRIdb, PAZAR; PMID 17531812
- DENND2B: DoRothEA, HTRIdb, PAZAR; PMID 17531812
- RPA2: DoRothEA, HTRIdb, PAZAR; PMID 17531812, 21247883
- PPFIBP1: HTRIdb; PMID 17531812
- C9orf43: DoRothEA, HTRIdb, PAZAR; PMID 17531812
- EXOSC7: DoRothEA, HTRIdb, PAZAR; PMID 17531812
- MAP4K5: DoRothEA, HTRIdb, PAZAR; PMID 17531812
- STIL: DoRothEA, ENCODE-proximal, PAZAR
- DDX41: ARACNe-GTEx, DoRothEA, HTRIdb, PAZAR; PMID 17531812
- PLA2G15: DoRothEA, HTRIdb, PAZAR; PMID 17531812
- TPK1: DoRothEA, HTRIdb, PAZAR; PMID 17531812
- U2AF1: DoRothEA, HTRIdb, PAZAR; PMID 17531812
- COX17: ARACNe-GTEx, DoRothEA, HTRIdb, PAZAR; PMID 17531812
- TBC1D3F: HTRIdb; PMID 17531812
- ARMC6: HTRIdb; PMID 17531812
- N4BP2L2: HTRIdb; PMID 17531812
- ZNF513: HTRIdb; PMID 17531812
- BEST1: HTRIdb; PMID 17531812
- NEDD4: DoRothEA, HTRIdb, PAZAR; PMID 17531812
- SCYL3: DoRothEA, HTRIdb, PAZAR; PMID 17531812
- RCCD1: DoRothEA, ENCODE-proximal, HTRIdb, PAZAR, ReMap; PMID 17531812
- CDK2: CollecTRI, DoRothEA, DoRothEA-A, HTRIdb, PAZAR, RegNetwork, TRED, TRRUST; PMID 17531812, 22447046
- FBXW2: DoRothEA, HTRIdb, PAZAR; PMID 17531812
- LMBRD2: ENCODE-proximal
- TAF5: DoRothEA, HTRIdb, PAZAR, ReMap; PMID 17531812
- CPT2: DoRothEA, HTRIdb, PAZAR; PMID 17531812
- ATOX1: ARACNe-GTEx, DoRothEA, HTRIdb, PAZAR; PMID 17531812
- PLGRKT (plasminogen receptor with a C-terminal lysine): DoRothEA, HTRIdb, PAZAR; PMID 17531812
- MMP20: HTRIdb; PMID 17531812
- ITGA1: HTRIdb; PMID 17531812
- FAM76B: ENCODE-proximal, HTRIdb; PMID 17531812
- ADAMTS10: HTRIdb; PMID 17531812
- MAN2C1: DoRothEA, HTRIdb, PAZAR; PMID 17531812
- EIF5A2 (eukaryotic translation initiation factor 5A2): DoRothEA, HTRIdb, PAZAR; PMID 17531812
- KANK2: HTRIdb; PMID 17531812
- LRIG2: HTRIdb; PMID 17531812
- SLC25A51: DoRothEA, HTRIdb, PAZAR; PMID 17531812
- OTX2: HTRIdb; PMID 17531812
- ZFP91: DoRothEA, HTRIdb, PAZAR; PMID 17531812
- SLC26A2: DoRothEA, HTRIdb, PAZAR; PMID 17531812
- ZNF689: DoRothEA, HTRIdb, PAZAR; PMID 17531812
- GAS2: HTRIdb; PMID 17531812
- NAXD: HTRIdb; PMID 17531812
- ELF1 (E74 like ETS transcription factor 1): DoRothEA, HTRIdb, PAZAR; PMID 17531812
- SCML1: HTRIdb; PMID 17531812
- GDF11: HTRIdb; PMID 17531812
- GNGT1: HTRIdb; PMID 17531812
- RCC2: ARACNe-GTEx, DoRothEA, PAZAR; PMID 21247883
- IFT46: HTRIdb; PMID 17531812
- LACC1: DoRothEA, HTRIdb, PAZAR; PMID 17531812
- PSME3IP1: DoRothEA, HTRIdb, PAZAR; PMID 17531812
- ZNF652: DoRothEA, HTRIdb, PAZAR; PMID 17531812
- BARD1: CollecTRI, DoRothEA, DoRothEA-A, HTRIdb, PAZAR, RegNetwork, TRED; PMID 17531812
- DSN1: DoRothEA, ENCODE-proximal, PAZAR
- UCHL5: DoRothEA, HTRIdb, PAZAR; PMID 17531812
- ZNF285: HTRIdb; PMID 17531812
- ZNF318: DoRothEA, HTRIdb, PAZAR; PMID 17531812
- ACTRT3: HTRIdb; PMID 17531812
- DLEU1: CollecTRI, DoRothEA, DoRothEA-A, HTRI, HTRIdb, PAZAR, ReMap, RegNetwork, TRED; PMID 11799066, 17531812
- GALNT14 (polypeptide N-acetylgalactosaminyltransferase 14): HTRIdb; PMID 17531812
- POP7: ARACNe-GTEx, DoRothEA, HTRIdb, PAZAR; PMID 17531812
- C6orf136: HTRIdb; PMID 17531812
- DHPS: CollecTRI, DoRothEA, DoRothEA-A, HTRI, HTRIdb, PAZAR; PMID 11799066
- EFCAB7: ENCODE-proximal, HTRIdb; PMID 17531812
- ACTR10: HTRIdb; PMID 17531812
- PRKDC: DoRothEA, ENCODE-proximal, ReMap, RegNetwork, TRED
- SCUBE2: HTRIdb; PMID 17531812
- TACR2: HTRIdb; PMID 17531812
- GPR107: DoRothEA, HTRIdb, PAZAR; PMID 17531812
- ZNF782: DoRothEA, HTRIdb, PAZAR; PMID 17531812
- ABLIM1: HTRIdb; PMID 17531812
- CBX1: DoRothEA, HTRIdb, PAZAR; PMID 17531812
- ABCC3: HTRIdb; PMID 17531812
- SNAP91: HTRIdb; PMID 17531812
- EPM2AIP1: HTRIdb; PMID 17531812
- AHSA2P: HTRIdb; PMID 17531812
- EXO1: DoRothEA, ENCODE-proximal, HTRIdb, PAZAR, ReMap; PMID 17531812
- STX19: HTRIdb; PMID 17531812
- FKBP6: HTRIdb; PMID 17531812
- LKAAEAR1: DoRothEA, HTRIdb, PAZAR; PMID 17531812
- KHDRBS1: CollecTRI, DoRothEA, DoRothEA-A, PAZAR, RegNetwork, TRED; PMID 21247883
- MRPS21 (mitochondrial ribosomal protein S21): DoRothEA, HTRIdb, PAZAR; PMID 17531812
- TCP1: HTRIdb; PMID 17531812
- CRNKL1: HTRIdb; PMID 17531812
- USP26: HTRIdb; PMID 17531812
- OSBPL11: DoRothEA, HTRIdb, PAZAR; PMID 17531812
- PRSS35: HTRIdb; PMID 17531812
- ASB11: HTRIdb; PMID 17531812
- TPI1: DoRothEA, HTRIdb, PAZAR; PMID 17531812
- CTNNA2: HTRIdb; PMID 17531812
- AK9: HTRIdb; PMID 17531812
- PTX4: HTRIdb; PMID 17531812
- AGTR2: HTRIdb; PMID 17531812
- SMC2: CollecTRI, DoRothEA, DoRothEA-A, HTRIdb, PAZAR, ReMap, RegNetwork, TRED; PMID 17531812
- SKAP2 (src kinase associated phosphoprotein 2): HTRIdb; PMID 17531812
- WDR4: ARACNe-GTEx, DoRothEA, HTRIdb, PAZAR; PMID 17531812
- MRPL57: ARACNe-GTEx, DoRothEA, HTRIdb, PAZAR; PMID 17531812
- TIMM10B: HTRIdb; PMID 17531812
- PODNL1: HTRIdb; PMID 17531812
- ZBED2: HTRIdb; PMID 17531812
- UBE2G1: DoRothEA, HTRIdb, PAZAR; PMID 17531812
- KCNC2: HTRIdb; PMID 17531812
- SPRTN: DoRothEA, HTRIdb, PAZAR; PMID 17531812
- HMGA2: HTRIdb; PMID 17531812
- ANKRD30BL: ENCODE-proximal, HTRIdb; PMID 17531812
- UCN2: HTRIdb; PMID 17531812
- RTCA: HTRIdb; PMID 17531812
- AIFM1 (apoptosis inducing factor mitochondria associated 1): DoRothEA, HTRIdb, PAZAR; PMID 17531812
- ZNF628: HTRIdb; PMID 17531812
- SMCO3 (single-pass membrane protein with coiled-coil domains 3): HTRIdb; PMID 17531812
- LAMC2 (laminin subunit gamma 2): HTRIdb; PMID 17531812
- IL6 (interleukin 6): HTRIdb; PMID 17531812
- PSD3: HTRIdb; PMID 17531812
- ADPRS: ARACNe-GTEx, DoRothEA, PAZAR; PMID 21247883
- KLHL31: HTRIdb; PMID 17531812
- OTOGL: HTRIdb; PMID 17531812
- PAQR4 (progestin and adipoQ receptor family member 4): DoRothEA, ENCODE-proximal, PAZAR
- SNAPC3: DoRothEA, HTRIdb, PAZAR; PMID 17531812
- ZNF551: DoRothEA, HTRIdb, PAZAR; PMID 17531812
- GMEB1: ARACNe-GTEx, DoRothEA, PAZAR; PMID 21247883
- ITLN1: HTRIdb; PMID 17531812
- LMO3: HTRIdb; PMID 17531812
- UCKL1: HTRIdb; PMID 17531812
- RPS16: DoRothEA, HTRIdb, PAZAR; PMID 17531812
- TUT1 (terminal uridylyl transferase 1, U6 snRNA-specific): DoRothEA, HTRIdb, PAZAR; PMID 17531812
- CCNB1IP1: HTRIdb; PMID 17531812
- DNAJB4: HTRIdb; PMID 17531812
- PRKCZ: DoRothEA, PAZAR; PMID 21247883
- LINC00482: HTRIdb; PMID 17531812
- KCNAB1: HTRIdb; PMID 17531812
- PIGV: DoRothEA, PAZAR; PMID 21247883
- EPHX4: HTRIdb; PMID 17531812
- NBPF1: DoRothEA, PAZAR; PMID 21247883
- EEF2KMT: HTRIdb; PMID 17531812
- HS6ST2 (heparan sulfate 6-O-sulfotransferase 2): HTRIdb; PMID 17531812
- NPIPB15: HTRIdb; PMID 17531812
- ZNF132: HTRIdb; PMID 17531812
- PARPBP: DoRothEA, ENCODE-proximal, HTRIdb, PAZAR; PMID 17531812
- ERP44: DoRothEA, HTRIdb, PAZAR; PMID 17531812
- PLCB4: HTRIdb; PMID 17531812
- ZNF654: HTRIdb; PMID 17531812
- HDAC1: DoRothEA, PAZAR; PMID 21247883
- TIAL1: DoRothEA, HTRIdb, PAZAR, ReMap; PMID 17531812
- NUDT15: DoRothEA, ENCODE-proximal, HTRIdb, PAZAR; PMID 17531812
- HMGN2P46: HTRIdb; PMID 17531812
- SLC35F6: ARACNe-GTEx, CollecTRI, DoRothEA, DoRothEA-A, HTRIdb, PAZAR, RegNetwork, TRED; PMID 17531812
- TEX9: DoRothEA, HTRIdb, PAZAR; PMID 17531812
- FMNL2: DoRothEA, HTRIdb, PAZAR; PMID 17531812
- DR1: DoRothEA, HTRIdb, PAZAR; PMID 17531812
- OR4C13: HTRIdb; PMID 17531812
- RNASE9: HTRIdb; PMID 17531812
- SMC3: DoRothEA, HTRIdb, PAZAR; PMID 17531812
- HMGB1: CollecTRI, DoRothEA, DoRothEA-A, HTRIdb, PAZAR, ReMap, RegNetwork, TRED; PMID 17531812
- MCM5: CollecTRI, DoRothEA, DoRothEA-A, HTRIdb, PAZAR, RegNetwork, TFactS, TRED; PMID 11799067, 17531812
- ZFAND5 (zinc finger AN1-type containing 5): DoRothEA, HTRIdb, PAZAR; PMID 17531812
- CACNB3: HTRIdb; PMID 17531812
- EXOSC10: DoRothEA, PAZAR; PMID 21247883
- GET3: HTRIdb; PMID 17531812
